Characterised fungal biosynthetic genes: brassicicene C (FunBGCs)

Organism: Alternaria brassicicola ATCC 96836

Genes, in cluster order
- orf8 (BAI44849.1; 697 aa, +): terpene synthase Orf8